# NGG1 regulon

Organism: Saccharomyces cerevisiae S288c
Source: YEASTRACT+
Targets: 69 genes: 0 with DNA binding evidence, 69 with expression evidence, 0 with both
Sign: positive means that the factor raises the gene's expression

Microarray analysis - WT vs TF Deletion (indirect evidence; Reimand 2010, PMID 20385592). Strain BY4741; S288C; R1158. Condition: Standard YPD conditions Dataset ewxtracted from The Longhorn Array Database (LAD). Transcription factor gene deletion. Genes negatively regulated (30):
PHO5, PCA1, PHO89, MAL33, KCC4, KIN82, YDR239C, OMS1, YDR360W, AIM11, YFL040W, SMC1, ZRT1, PAN2, YGR226C, PHO81, GND2, YGR273C, VHR1, DCG1, HXT9, SWE1, FAR1, RIX7, RCH1,
GCV2, YNL017C, PHO11, NET1, SDC25

Microarray analysis - WT vs TF Deletion (indirect evidence; Reimand 2010, PMID 20385592). Strain BY4741; S288C; R1158. Condition: Standard YPD conditions Dataset ewxtracted from The Longhorn Array Database (LAD). Transcription factor gene deletion. Genes positively regulated (39):
GPX2, RDI1, HMO1, SMB1, UBC6, YGR137W, ATF2, GOS1, LSM1, ADD66, MCR1, ATP7, ICT1, YLR101C, ASP3-1, ASP3-2, ASP3-3, ASP3-4, YLR269C, YLR294C, ERO1, MIX17, ABF2, YMR294W-A, GSR1,
PRE5, HHT2, RCF2, GRE2, YOL150C, TMC1, YOR283W, MUM3, MBF1, SWI1, MDM10, HHF1, HHT1, AIM22

Systematic name: YDR176W
Product: histone acetyltransferase NGG1
